Overview of the NO production and removal mechanisms in plants
Nitric oxide and phytohormone interactions: current status and perspectives. Luciano Freschi. Front Plant Sci. 2013;4:398. PMC3793198, F3

Overview of the NO production and removal mechanisms in plants. (A) Main components of the NO biosynthetic machinery: (1) Nitrite-dependent NO production in plants includes a non-enzymatic pathway and several enzymatic pathways involving the action of cytosolic and plasma membrane nitrate reductases (NR), nitrite–NO reductase (NiNOR), mitochondrial electron transport chain (CIII/IV) and xanthine oxidoreductase (XOR). (2) L-Arginine-dependent NO production pathway involves a non-identified nitric oxide synthase (NOS)-like enzyme and two still poorly characterized pathways using hydroxylamine (HA) or polyamines (PAs) as substrates. (B) Main components of the NO removal machinery: (3) the reaction of NO with molecular oxygen leads to the spontaneous production of nitrite and nitrate. (4) NO can react with non-symbiotic hemoglobins (nsHbs) resulting in nitrate formation. (5) Alternatively, NO may react with reduced glutathione (GSH) to form S-nitrosoglutathione (GSNO), which, in turn, can be converted into oxidized GSSG and ammonia by the action of GSNO reductase (GSNOR). (6) NO can also react with superoxide (), resulting in the formation of peroxynitrite (OONO-). (7) By influencing the production of reactive oxygen species (ROS), NO-ASSOCIATED 1 (NOA1) protein indirectly impacts NO levels in plants.
